Recent Advances Regarding the Molecular Mechanisms of Triterpenic Acids: A Review (Part I)
Recent Advances Regarding the Molecular Mechanisms of Triterpenic Acids: A Review (Part I). Marius Mioc, et al. Int J Mol Sci. 2022 Jul;23(14):7740. PMC9322890, F6

Schematic representation of the reported neuroprotective mechanisms of AA; key signaling pathways targeted by AA in neurodegeneration: inhibition of NF-kB/STAT3/ERK signaling pathway-> down-regulation of TNF-α, IL-1β and IL-6; up-regulation of Bcl and down-regulation of Bax -> anti-inflammatory and antiapoptotic effect; inhibition of TAK1-JNK pathway -> anti-inflammatory effect; up-regulation of Nrf2/HO-1 pathway -> reduction of ROS -> antioxidant effect. Created with BioRender.com (accessed on 8 May 2022).

Candidate Homo sapiens genes, from OCR of the figure and alias matching: TRADD, TRAF2, RIPK1, SIRT1, IRAK1, IRAK4, MYD88, TAB2, TRAF6, MKKS, MALT1, BCL10, STAT3, XIAP, MTOR, BAX, KEAP1, CASP9, CASP3
